MNXR196788: pelargonidin 3-O-glucoside 6"-)-malyltransferase

Reaction: D-glucose (MNXM1364061) + pelargonidin 3-O-(6"-O-malyl-beta-D-glucoside) (MNXM1368293) = Pelargonidin 3-glucoside (MNXM1368464) + 1-O-malyl-beta-D-glucose (MNXM147361)
Mass and charge balanced.
Compounds:
- D-glucose (MNXM1364061; chebi:4167), C6H12O6, charge 0, SMILES OC[C@H]1OC(O)[C@H](O)[C@@H](O)[C@@H]1O
- pelargonidin 3-O-(6"-O-malyl-beta-D-glucoside) (MNXM1368293; seedM:cpd32209), C25H23O14, charge -1, SMILES O=C(C[C@@H](O)C(=O)[O-])OC[C@H]1O[C@@H](OC2=C(C3=CC=C(O)C=C3)OC3=CC(O)=CC(=O)C3=C2)[C@H](O)[C@@H](O)[C@@H]1O
- Pelargonidin 3-glucoside (MNXM1368464; seedM:cpd08919), C21H20O10, charge 0, SMILES O=C1C=C(O)C=C2OC(C3=CC=C(O)C=C3)=C(O[C@@H]3O[C@H](CO)[C@@H](O)[C@H](O)[C@H]3O)C=C12
- 1-O-malyl-beta-D-glucose (MNXM147361; metacycM:CPD-15286), C10H15O10, charge -1, SMILES O=C(C[C@H](O)C(=O)[O-])O[C@@H]1O[C@H](CO)[C@@H](O)[C@H](O)[C@H]1O

The same reaction in each source database:
- ModelSEED rxn47626 (pelargonidin 3-O-glucoside 6"-)-malyltransferase): Pelargonidin 3-glucoside + 1-O-beta-D-malylglucose = D-Glucose + cpd32209
